Reaction: S-adenosyl-L-homocysteine + Menaquinol = S-adenosyl-L-methionine + Demethylmenaquinol
Not balanced or not checked.
Compounds:
- S-adenosyl-L-homocysteine (MNXM1102167; chebi:57856), C14H20N6O5S, charge 0, SMILES NC1=NC=NC2=C1N=CN2[C@@H]1O[C@H](CSCC[C@H]([NH3+])C(=O)[O-])[C@@H](O)[C@H]1O
- Menaquinol (MNXM736186; sabiorkM:8175), C21H26O2, charge 0, SMILES CC(C)=CCC/C(C)=C/CC1=C(O)C2=CC=CC=C2C(O)=C1C
- S-adenosyl-L-methionine (MNXM1363767; chebi:59789), C15H23N6O5S, charge 1, SMILES C[S+](CC[C@H]([NH3+])C(=O)[O-])C[C@H]1O[C@@H](N2C=NC3=C2N=CN=C3N)[C@H](O)[C@@H]1O
- Demethylmenaquinol (MNXM731618; seedM:cpd21089)

The same reaction in each source database:
- ModelSEED: S-Adenosyl-L-methionine + Demethylmenaquinol = S-Adenosyl-homocysteine + H+ + Menaquinol

Names: S-adenosyl-L-methione:demethylmenaquinol methyltransferase; R09736; demethylmenaquinone methyltransferase
EC numbers: 2.1.1.163 (demethylmenaquinone methyltransferase)
Source identifiers: ModelSEED rxn16584
MetaNetX MNXR173815
